Caption: Regulation of metabolism by O-GlcNAcylation in cancer cellsPhosphofructokinase-1 (PFK1), a critical regulatory glycolytic enzyme catalyzing the conversion of fructose-6-phosphate to fructose-1,6-bisphosphate, is modified by O-GlcNAc at Ser529. O-GlcNAcylation inhibits PFK1 activity and redirects glucose flux through the pentose phosphate pathway (PPP), thereby promoting cancer cell survival and proliferation. Glucose-6-phosphate dehydrogenase (G6PD), the rate-limiting enzyme of the PPP, is O-GlcNAcylated at Ser84. O-GlcNAcylation activates G6PD activity and increases glucose flux through the PPP, leading to increased precursor accumulation for nucleotide and lipid biosynthesis. Pyruvate kinases (PKs) are the final rate-limiting enzymes of glycolysis. The O-GlcNAcylation of pyruvate kinase M2 isoform (PKM2) at Thr405 and Ser406 destabilizes its active tetrameric structure, resulting in increased glucose consumption and lactate production and enhanced level of lipid and DNA synthesis in cancer cells
Paper: O-GlcNAcylation, a sweet link to the pathology of diseases . Hao Nie, et al. J Zhejiang Univ Sci B. 2019 May;20(5):437-448. PMC6568225, F2
Pathway figure: Regulation of metabolism by O-GlcNAcylation in cancer cellsPhosphofructokinase-1 (PFK1), a critical regulatory glycolytic enzyme catalyzing the conversion of fructose-6-phosphate to fructose-1,6-bisphosphate, is modified by O-GlcNAc at Ser529
